Candidate Homo sapiens genes, from OCR of the figure and alias matching: KEAP1, PRDX1, MAF
Candidate Mus musculus genes, from OCR of the figure and alias matching: hs, Keap1, H1, Prdx1, Maf, 106821731

Caption: The Nrf2–Keap1 signaling pathway. Under normal conditions, Keap1 binds to Nrf2 and Nrf2 is polyubiquitylated by the Cullin3-based E3 ligase complex, leading to ubiquitination and subsequent degradation of Nrf2. Upon exposure to electrophilic and oxidative stress, Nrf2 detaches from its repressor Keap1, and is translocated from the cytoplasm into the nucleus. Nrf2 becomes stabilized, and then nuclear Nrf2 binds to the antioxidant response element (ARE) with members of the small Maf family in the promoter regions of a battery of genes that encode antioxidant and phase 2 detoxifying enzymes, including HO-1, Prdx1, Nqo1, and Gst.
Paper: Glucoraphanin: a broccoli sprout extract that ameliorates obesity-induced inflammation and insulin resistance. Liang Xu, et al. Adipocyte. 2018;7(3):218-225. PMC6261473, F1
Pathway figure: Nrf2–Keap1 signaling pathway
